MNXR142686: BiomassKT TEMP

Reaction: 0.7302 diphosphate (MNXM11) + 45.5608 ADP (MNXM40333) + 45.5628 phosphate (MNXM9) = BIOMASS + 5e-05 NADH (MNXM10) + 0.136 UTP (MNXM1101474) + 0.203 GTP (MNXM1103553) + 0.126 CTP (MNXM1103718) + 5e-05 acetyl-CoA (MNXM1104266) + 3e-06 succinyl-CoA (MNXM1104774) + 0.0005 siroheme (MNXM1104857) + 0.488 L-alanine (MNXM1105732) + 0.428 L-leucine (MNXM1106761) + 0.0005 Fe(II)-heme o (MNXM1107744) + 0.09 L-histidine (MNXM1107769) + 0.229 L-asparagine (MNXM1107821) + 0.21 L-proline (MNXM114) + 0.035 putrescine (MNXM118) + 0.05 (6S)-5-methyl-5,6,7,8-tetrahydrofolate (MNXM1363963) + 0.003 UDP-alpha-D-glucose (MNXM1364019) + 1e-05 FAD (MNXM1364149) + 0.326 L-lysine (MNXM1364268) + 0.229 L-aspartate (MNXM1364497) + 0.241 L-threonine (MNXM142) + 0.0005 dilauroyl phosphatidylglycerol (MNXM1771) + 0.402 L-valine (MNXM199) + 0.0005 Phosphatidylethanolamine (dioctadec-11-enoyl, n-C18:1) (MNXM2150) + 0.0247 dATP (MNXM286) + 0.582 glycine (MNXM29) + 0.0005 1,2-dihexadecanoyl-sn-glycero-3-phosphoethanolamine (MNXM32178) + 0.0254 dGTP (MNXM344) + 0.0254 dCTP (MNXM360) + 0.25 L-glutamine (MNXM37) + 0.0247 dTTP (MNXM394) + 45.7318 ATP (MNXM3) + 0.00013 NADP(+) (MNXM5) + 6e-06 CoA (MNXM727276) + 0.001 AMP (MNXM728294) + 0.276 L-isoleucine (MNXM728337) + 0.0005 1,2-didodecanoyl-sn-glycero-3-phosphoethanolamine (MNXM733471) + 0.0005 1,2-distearoylphosphatidylethanolamine (MNXM733922) + 0.0005 dipalmitoyl phosphatidylglycerol (MNXM734041) + 0.0005 Cyclopropane phosphatidylethanolamine (dihexadec-9,10-cyclo-anoyl, n-C16:0 cyclo) (MNXM736944) + 0.0005 Cyclopropane phosphatidylethanolamine (dioctadec-11,12-cyclo-anoyl, n-C18:0 cyclo) (MNXM736947) + 0.0005 Cyclopropane phosphatidylglycerol (dihexadec-9,10-cyclo-anoyl, n-C16:0 cyclo) (MNXM736952) + 0.0005 Cyclopropane phosphatidylglycerol (dioctadec-11,12-cyclo-anoyl, n-C18:0 cyclo) (MNXM736955) + 0.0005 distearoyl phosphatidylglycerol (MNXM737492) + 0.205 L-serine (MNXM737787) + 0.087 L-cysteine (MNXM738068) + 0.0004 NADPH (MNXM738702) + 0.146 L-methionine (MNXM738804) + 0.281 L-arginine (MNXM739527) + 0.0005 Phosphatidylethanolamine (dihexadec-9enoyl, n-C16:1) (MNXM739592) + 0.25 L-glutamate (MNXM741173) + 0.054 L-tryptophan (MNXM741553) + 0.176 L-phenylalanine (MNXM741664) + 0.131 L-tyrosine (MNXM76) + 0.00215 NAD(+) (MNXM8) + 45.5608 H2O (WATER)
Not balanced or not checked.
Compounds:
- diphosphate (MNXM11; chebi:33019), HO7P2, charge -3, SMILES [H]OP(=O)([O-])OP(=O)([O-])[O-]
- ADP (MNXM40333; chebi:456216), C10H12N5O10P2, charge -3, SMILES NC1=NC=NC2=C1N=CN2[C@@H]1O[C@H](COP(=O)([O-])OP(=O)([O-])[O-])[C@@H](O)[C@H]1O
- phosphate (MNXM9; chebi:43474), HO4P, charge -2, SMILES [H]OP(=O)([O-])[O-]
- BIOMASS (BIOMASS; mnx:BIOMASS)
- NADH (MNXM10; chebi:57945), C21H27N7O14P2, charge -2, SMILES NC(=O)C1=CN([C@@H]2O[C@H](COP(=O)([O-])OP(=O)([O-])OC[C@H]3O[C@@H](N4C=NC5=C4N=CN=C5N)[C@H](O)[C@@H]3O)[C@@H](O)[C@H]2O)C=CC1
- UTP (MNXM1101474; chebi:46398), C9H11N2O15P3, charge -4, SMILES O=C1C=CN([C@@H]2O[C@H](COP(=O)([O-])OP(=O)([O-])OP(=O)([O-])[O-])[C@@H](O)[C@H]2O)C(=O)N1
- GTP (MNXM1103553; chebi:37565), C10H12N5O14P3, charge -4, SMILES NC1=NC2=C(N=CN2[C@@H]2O[C@H](COP(=O)([O-])OP(=O)([O-])OP(=O)([O-])[O-])[C@@H](O)[C@H]2O)C(=O)N1
- CTP (MNXM1103718; chebi:37563), C9H12N3O14P3, charge -4, SMILES NC1=NC(=O)N([C@@H]2O[C@H](COP(=O)([O-])OP(=O)([O-])OP(=O)([O-])[O-])[C@@H](O)[C@H]2O)C=C1
- acetyl-CoA (MNXM1104266; chebi:57288), C23H34N7O17P3S, charge -4, SMILES CC(=O)SCCNC(=O)CCNC(=O)[C@H](O)C(C)(C)COP(=O)([O-])OP(=O)([O-])OC[C@H]1O[C@@H](N2C=NC3=C2N=CN=C3N)[C@H](O)[C@@H]1OP(=O)([O-])[O-]
- succinyl-CoA (MNXM1104774; chebi:57292), C25H35N7O19P3S, charge -5, SMILES CC(C)(COP(=O)([O-])OP(=O)([O-])OC[C@H]1O[C@@H](N2C=NC3=C2N=CN=C3N)[C@H](O)[C@@H]1OP(=O)([O-])[O-])[C@@H](O)C(=O)NCCC(=O)NCCSC(=O)CCC(=O)[O-]
- siroheme (MNXM1104857; chebi:60052), C42H36FeN4O16, charge -8, SMILES C[C@@]1(CC(=O)[O-])C2=CC3=[N+]4C(=CC5=C(CCC(=O)[O-])C(CC(=O)[O-])=C6C=C7[C@@H](CCC(=O)[O-])[C@](C)(CC(=O)[O-])C8=[N+]7[Fe-2]4(N2C(=C8)[C@H]1CCC(=O)[O-])N56)C(CCC(=O)[O-])=C3CC(=O)[O-]
- L-alanine (MNXM1105732; chebi:57972), C3H7NO2, charge 0, SMILES C[C@H]([NH3+])C(=O)[O-]
- L-leucine (MNXM1106761; chebi:57427), C6H13NO2, charge 0, SMILES CC(C)C[C@H]([NH3+])C(=O)[O-]
- Fe(II)-heme o (MNXM1107744; chebi:60530), C49H56FeN4O5, charge -2, SMILES C=CC1=C(C)C2=[N+]3C1=CC1=C(C)C(CCC(=O)[O-])=C4C=C5C(CCC(=O)[O-])=C(C)C6=[N+]5[Fe-2]3(N3C(=C6)C(C)=C([C@@H](O)CC/C=C(\C)CC/C=C(\C)CCC=C(C)C)C3=C2)N14
- L-histidine (MNXM1107769; chebi:57595), C6H9N3O2, charge 0, SMILES [NH3+][C@@H](CC1=CNC=N1)C(=O)[O-]
- L-asparagine (MNXM1107821; chebi:58048), C4H8N2O3, charge 0, SMILES NC(=O)C[C@H]([NH3+])C(=O)[O-]
- L-proline (MNXM114; chebi:60039), C5H9NO2, charge 0, SMILES O=C([O-])[C@@H]1CCC[NH2+]1
- putrescine (MNXM118; chebi:326268), C4H14N2, charge 2, SMILES [NH3+]CCCC[NH3+]
- (6S)-5-methyl-5,6,7,8-tetrahydrofolate (MNXM1363963; chebi:18608), C20H23N7O6, charge -2, SMILES CN1C2=C(N=C(N)NC2=O)NC[C@@H]1CNC1=CC=C(C(=O)N[C@@H](CCC(=O)[O-])C(=O)[O-])C=C1
- UDP-alpha-D-glucose (MNXM1364019; chebi:58885), C15H22N2O17P2, charge -2, SMILES O=C1C=CN([C@@H]2O[C@H](COP(=O)([O-])OP(=O)([O-])O[C@H]3O[C@H](CO)[C@@H](O)[C@H](O)[C@H]3O)[C@@H](O)[C@H]2O)C(=O)N1
- FAD (MNXM1364149; chebi:57692), C27H33N9O15P2, charge 0, SMILES CC1=CC2=C(C=C1C)N(C[C@H](O)[C@H](O)[C@H](O)COP(=O)(O)OP(=O)(O)OC[C@H]1O[C@@H](N3C=NC4=C3N=CN=C4N)[C@H](O)[C@@H]1O)C1=NC(=O)NC(=O)C1=N2
- L-lysine (MNXM1364268; chebi:32551), C6H15N2O2, charge 1, SMILES [NH3+]CCCC[C@H]([NH3+])C(=O)[O-]
- L-aspartate (MNXM1364497; chebi:29991), C4H6NO4, charge -1, SMILES [NH3+][C@@H](CC(=O)[O-])C(=O)[O-]
- L-threonine (MNXM142; chebi:57926), C4H9NO3, charge 0, SMILES C[C@@H](O)[C@H]([NH3+])C(=O)[O-]
- dilauroyl phosphatidylglycerol (MNXM1771; chebi:60725), C30H59O10P, charge 0, SMILES CCCCCCCCCCCC(=O)OCC(COP(=O)(O)OCC(O)CO)OC(=O)CCCCCCCCCCC
- L-valine (MNXM199; chebi:57762), C5H11NO2, charge 0, SMILES CC(C)[C@H]([NH3+])C(=O)[O-]
- Phosphatidylethanolamine (dioctadec-11-enoyl, n-C18:1) (MNXM2150; biggM:pe181), C41H78NO8P, charge 0, SMILES CCCCCCC=CCCCCCCCCCC(=O)OCC(COP(=O)([O-])OCC[NH3+])OC(=O)CCCCCCCCCC=CCCCCCC
- dATP (MNXM286; chebi:61404), C10H12N5O12P3, charge -4, SMILES NC1=NC=NC2=C1N=CN2[C@H]1C[C@H](O)[C@@H](COP(=O)([O-])OP(=O)([O-])OP(=O)([O-])[O-])O1
- glycine (MNXM29; chebi:57305), C2H5NO2, charge 0, SMILES [NH3+]CC(=O)[O-]
- 1,2-dihexadecanoyl-sn-glycero-3-phosphoethanolamine (MNXM32178; chebi:73005), C37H74NO8P, charge 0, SMILES CCCCCCCCCCCCCCCC(=O)OC[C@H](COP(=O)([O-])OCC[NH3+])OC(=O)CCCCCCCCCCCCCCC
- dGTP (MNXM344; chebi:61429), C10H12N5O13P3, charge -4, SMILES NC1=NC2=C(N=CN2[C@H]2C[C@H](O)[C@@H](COP(=O)([O-])OP(=O)([O-])OP(=O)([O-])[O-])O2)C(=O)N1
- dCTP (MNXM360; chebi:61481), C9H12N3O13P3, charge -4, SMILES NC1=NC(=O)N([C@H]2C[C@H](O)[C@@H](COP(=O)([O-])OP(=O)([O-])OP(=O)([O-])[O-])O2)C=C1
- L-glutamine (MNXM37; chebi:58359), C5H10N2O3, charge 0, SMILES NC(=O)CC[C@H]([NH3+])C(=O)[O-]
- dTTP (MNXM394; chebi:37568), C10H13N2O14P3, charge -4, SMILES CC1=CN([C@H]2C[C@H](O)[C@@H](COP(=O)([O-])OP(=O)([O-])OP(=O)([O-])[O-])O2)C(=O)NC1=O
- ATP (MNXM3; chebi:30616), C10H12N5O13P3, charge -4, SMILES NC1=NC=NC2=C1N=CN2[C@@H]1O[C@H](COP(=O)([O-])OP(=O)([O-])OP(=O)([O-])[O-])[C@@H](O)[C@H]1O
- NADP(+) (MNXM5; chebi:58349), C21H25N7O17P3, charge -3, SMILES NC(=O)C1=CC=C[N+]([C@@H]2O[C@H](COP(=O)([O-])OP(=O)([O-])OC[C@H]3O[C@@H](N4C=NC5=C4N=CN=C5N)[C@H](OP(=O)([O-])[O-])[C@@H]3O)[C@@H](O)[C@H]2O)=C1
- CoA (MNXM727276; chebi:57287), C21H32N7O16P3S, charge -4, SMILES CC(C)(COP(=O)([O-])OP(=O)([O-])OC[C@H]1O[C@@H](N2C=NC3=C2N=CN=C3N)[C@H](O)[C@@H]1OP(=O)([O-])[O-])[C@@H](O)C(=O)NCCC(=O)NCCS
- AMP (MNXM728294; chebi:456215), C10H12N5O7P, charge -2, SMILES NC1=NC=NC2=C1N=CN2[C@@H]1O[C@H](COP(=O)([O-])[O-])[C@@H](O)[C@H]1O
- L-isoleucine (MNXM728337; chebi:58045), C6H13NO2, charge 0, SMILES CC[C@H](C)[C@H]([NH3+])C(=O)[O-]
- 1,2-didodecanoyl-sn-glycero-3-phosphoethanolamine (MNXM733471; chebi:183653), C29H58NO8P, charge 0, SMILES CCCCCCCCCCCC(=O)OCC(COP(=O)(O)OCCN)OC(=O)CCCCCCCCCCC
- 1,2-distearoylphosphatidylethanolamine (MNXM733922; chebi:47764), C41H82NO8P, charge 0, SMILES CCCCCCCCCCCCCCCCCC(=O)OCC(COP(=O)(O)OCCN)OC(=O)CCCCCCCCCCCCCCCCC
- dipalmitoyl phosphatidylglycerol (MNXM734041; chebi:60724), C38H75O10P, charge 0, SMILES CCCCCCCCCCCCCCCC(=O)OCC(COP(=O)(O)OCC(O)CO)OC(=O)CCCCCCCCCCCCCCC
- Cyclopropane phosphatidylethanolamine (dihexadec-9,10-cyclo-anoyl, n-C16:0 cyclo) (MNXM736944; biggM:cpe160), C39H73NO8P, charge -1, SMILES CCCCCCC1CC1CCCCCCCC(=O)N(CCOP(=O)([O-])OCC(O)CO)C(=O)CCCCCCCC1CC1CCCCCC
- Cyclopropane phosphatidylethanolamine (dioctadec-11,12-cyclo-anoyl, n-C18:0 cyclo) (MNXM736947; biggM:cpe180), C43H81NO8P, charge -1, SMILES CCCCCCC1CC1CCCCCCCCCC(=O)N(CCOP(=O)([O-])OCC(O)CO)C(=O)CCCCCCCCCC1CC1CCCCCC
- Cyclopropane phosphatidylglycerol (dihexadec-9,10-cyclo-anoyl, n-C16:0 cyclo) (MNXM736952; biggM:cpg160), C40H74O10P, charge -1, SMILES CCCCCCC1CC1CCCCCCCC(=O)OCC(COP(=O)([O-])OCC(O)CO)OC(=O)CCCCCCCC1CC1CCCCCC
- Cyclopropane phosphatidylglycerol (dioctadec-11,12-cyclo-anoyl, n-C18:0 cyclo) (MNXM736955; biggM:cpg180), C44H82O10P, charge -1, SMILES CCCCCCC1CC1CCCCCCCCCC(=O)OCC(COP(=O)([O-])OCC(O)CO)OC(=O)CCCCCCCCCC1CC1CCCCCC
- distearoyl phosphatidylglycerol (MNXM737492; chebi:61056), C42H83O10P, charge 0, SMILES CCCCCCCCCCCCCCCCCC(=O)OCC(COP(=O)(O)OCC(O)CO)OC(=O)CCCCCCCCCCCCCCCCC
- L-serine (MNXM737787; chebi:33384), C3H7NO3, charge 0, SMILES [NH3+][C@@H](CO)C(=O)[O-]
- L-cysteine (MNXM738068; chebi:35235), C3H7NO2S, charge 0, SMILES [NH3+][C@@H](CS)C(=O)[O-]
- NADPH (MNXM738702; chebi:57783), C21H26N7O17P3, charge -4, SMILES NC(=O)C1=CN([C@@H]2O[C@H](COP(=O)([O-])OP(=O)([O-])OC[C@H]3O[C@@H](N4C=NC5=C4N=CN=C5N)[C@H](OP(=O)([O-])[O-])[C@@H]3O)[C@@H](O)[C@H]2O)C=CC1
- L-methionine (MNXM738804; chebi:57844), C5H11NO2S, charge 0, SMILES CSCC[C@H]([NH3+])C(=O)[O-]
- L-arginine (MNXM739527; chebi:32682), C6H15N4O2, charge 1, SMILES NC(=[NH2+])NCCC[C@H]([NH3+])C(=O)[O-]
- Phosphatidylethanolamine (dihexadec-9enoyl, n-C16:1) (MNXM739592; biggM:pe161), C37H70NO8P, charge 0, SMILES CCCCCCC=CCCCCCCCC(=O)OCC(COP(=O)([O-])OCC[NH3+])OC(=O)CCCCCCCC=CCCCCCC
- L-glutamate (MNXM741173; chebi:29985), C5H8NO4, charge -1, SMILES [NH3+][C@@H](CCC(=O)[O-])C(=O)[O-]
- L-tryptophan (MNXM741553; chebi:57912), C11H12N2O2, charge 0, SMILES [NH3+][C@@H](CC1=CNC2=C1C=CC=C2)C(=O)[O-]
- L-phenylalanine (MNXM741664; chebi:58095), C9H11NO2, charge 0, SMILES [NH3+][C@@H](CC1=CC=CC=C1)C(=O)[O-]
- L-tyrosine (MNXM76; chebi:58315), C9H11NO3, charge 0, SMILES [NH3+][C@@H](CC1=CC=C(O)C=C1)C(=O)[O-]
- NAD(+) (MNXM8; chebi:57540), C21H26N7O14P2, charge -1, SMILES NC(=O)C1=CC=C[N+]([C@@H]2O[C@H](COP(=O)([O-])OP(=O)([O-])OC[C@H]3O[C@@H](N4C=NC5=C4N=CN=C5N)[C@H](O)[C@@H]3O)[C@@H](O)[C@H]2O)=C1
- H2O (WATER; mnx:WATER), H2O, charge 0, SMILES [H]O[H]

The same reaction in each source database:
- BiGG BIOMASS_KT_TEMP (BiomassKT TEMP): 45.5608 ADP C10H12N5O10P2 + 45.56035 H+ + 45.5628 Phosphate + 0.7302 Diphosphate = BIOMASS + 0.05 5-Methyltetrahydrofolate + 5e-05 Acetyl-CoA + 0.488 L-Alanine + 0.001 AMP C10H12N5O7P + 0.281 L-Arginine + 0.229 L-Asparagine + 0.229 L-Aspartate + 45.7318 ATP C10H12N5O13P3 + 6e-06 Coenzyme A + 0.0005 Cyclopropane phosphatidylethanolamine (dihexadec-9,10-cyclo-anoyl, n-C16:0 cyclo) + 0.0005 Cyclopropane phosphatidylethanolamine (dioctadec-11,12-cyclo-anoyl, n-C18:0 cyclo) + 0.0005 Cyclopropane phosphatidylglycerol (dihexadec-9,10-cyclo-anoyl, n-C16:0 cyclo) + 0.0005 Cyclopropane phosphatidylglycerol (dioctadec-11,12-cyclo-anoyl, n-C18:0 cyclo) + 0.126 CTP C9H12N3O14P3 + 0.087 L-Cysteine + 0.0247 DATP C10H12N5O12P3 + 0.0254 DCTP C9H12N3O13P3 + 0.0254 DGTP C10H12N5O13P3 + 0.0247 DTTP C10H13N2O14P3 + 1e-05 Flavin adenine dinucleotide oxidized + 0.25 L-Glutamine + 0.25 L-Glutamate + 0.582 Glycine + 0.203 GTP C10H12N5O14P3 + 45.5608 H2O H2O + 0.0005 Heme O C49H56FeN4O5 + 0.09 L-Histidine + 0.276 L-Isoleucine + 0.428 L-Leucine + 0.326 L-Lysine + 0.146 L-Methionine + 0.00215 Nicotinamide adenine dinucleotide + 5e-05 Nicotinamide adenine dinucleotide - reduced + 0.00013 Nicotinamide adenine dinucleotide phosphate + 0.0004 Nicotinamide adenine dinucleotide phosphate - reduced + 0.0005 Phosphatidylethanolamine (didodecanoyl, n-C12:0) + 0.0005 Phosphatidylethanolamine (dihexadecanoyl, n-C16:0) + 0.0005 Phosphatidylethanolamine (dihexadec-9enoyl, n-C16:1) + 0.0005 Phosphatidylethanolamine (dioctadecanoyl, n-C18:0) + 0.0005 Phosphatidylethanolamine (dioctadec-11-enoyl, n-C18:1) + 0.0005 Phosphatidylglycerol (didodecanoyl, n-C12:0) + 0.0005 Phosphatidylglycerol (dihexadecanoyl, n-C16:0) + 0.0005 Phosphatidylglycerol (dioctadecanoyl, n-C18:0) + 0.176 L-Phenylalanine + 0.21 L-Proline + 0.035 Putrescine + 0.205 L-Serine + 0.0005 Siroheme C42H36FeN4O16 + 3e-06 Succinyl-CoA + 0.241 L-Threonine + 0.054 L-Tryptophan + 0.131 L-Tyrosine + 0.003 UDPglucose + 0.136 UTP C9H11N2O15P3 + 0.402 L-Valine
